Organism: Homo sapiens
Category: Metabolite Pathway / Metabolic

Compounds and other labels in the diagram:
Betazole

Pathway: Betazole Drug Metabolism Pathway (SMP0145313, PW146981)